# chloramphenicol O-acetyltransferase type B
KEGG ortholog K00638
Symbol: catB
EC: 2.3.1.28

Functional classification:
* KEGG Orthology (KO) > Brite Hierarchies > Protein families: signaling and cellular processes > Antimicrobial resistance genes
* Enzymes > 2. Transferases > 2.3  Acyltransferases > 2.3.1  Transferring groups other than aminoacyl groups > 2.3.1.28  chloramphenicol O-acetyltransferase
* Antimicrobial resistance genes > Gene variants > Phenicol resistance genes > Acetyltransferases
* Antimicrobial resistance: KEGG signatures [br01600.html] > Signature KOs for antimicrobial resistance

Genes in model organisms:
* Pseudomonas aeruginosa PAO1: cat, PA3853

Cross-references:
* COG: COG0110
* GO: 0008811

References:
* Rowe-Magnus DA et al. Bacterial resistance evolution by recruitment of super-integron gene cassettes. Mol Microbiol 43:1657-69 (2002) doi:10.1046/j.1365-2958.2002.02861.x
* Schwarz S et al. Molecular basis of bacterial resistance to chloramphenicol and florfenicol. FEMS Microbiol Rev 28:519-42 (2004) doi:10.1016/j.femsre.2004.04.001
